EC 2.8.4.3: tRNA-2-methylthio-N(6)-dimethylallyladenosine synthase (part 2 of 2)

Reaction catalysed:
- N(6)-dimethylallyladenosine(37) in tRNA + (sulfur carrier)-SH + AH2 + 2 S-adenosyl-L-methionine = 2-methylsulfanyl-N(6)-dimethylallyladenosine(37) in tRNA + (sulfur carrier)-H + 5'-deoxyadenosine + L-methionine + A + S-adenosyl-L-homocysteine + 2 H(+)
Other names: 2-methylthio-N-6-isopentenyl adenosine synthase; tRNA-i6A37 methylthiotransferase
Comments:
- This bacterial enzyme binds two [4Fe-4S] clusters as well as the transferred sulfur.
- The enzyme is a member of the superfamily of S-adenosyl-L-methionine-dependent radical (radical AdoMet) enzymes.
- The sulfur donor is believed to be one of the [4Fe-4S] clusters, which is sacrificed in the process, so that in vitro the reaction is a single turnover.
- The identity of the electron donor is not known.
Class: Transferases (EC 2.-.-.-) > Transferring sulfur-containing groups (EC 2.8.-.-) > Transferring alkylthio groups (EC 2.8.4.-)
Rhea reactions: N(6)-dimethylallyladenosine(37) in tRNA + (sulfur carrier)-SH + AH2 + 2 S-adenosyl-L-methionine = 2-methylsulfanyl-N(6)-dimethylallyladenosine(37) in tRNA + (sulfur carrier)-H + 5'-deoxyadenosine + L-methionine + A + S-adenosyl-L-homocysteine + 2 H(+) (RHEA:37067)
Cofactors recorded on its proteins: [4Fe-4S] cluster (613)

- Leifsonia xyli subsp. xyli (strain CTCB07): miaB (Q6AE03)
- Leptospira biflexa serovar Patoc (strain Patoc 1 / ATCC 23582 / Paris): miaB (B0SS31)
- Leptospira biflexa serovar Patoc (strain Patoc 1 / Ames): miaB (B0S9E2)
- Leptospira borgpetersenii serovar Hardjo-bovis (strain JB197): miaB (Q04UA3)
- Leptospira borgpetersenii serovar Hardjo-bovis (strain L550): miaB (Q053R5)
- Leptospira interrogans serogroup Icterohaemorrhagiae serovar Lai (strain 56601): miaB (Q8F743)
- Leptospira interrogans serogroup Icterohaemorrhagiae serovar copenhageni (strain Fiocruz L1-130): miaB (Q72PA4)
- Leptothrix cholodnii (strain ATCC 51168 / LMG 8142 / SP-6) (Leptothrix discophora (strain SP-6)): miaB (B1XYX5)
- Lysinibacillus sphaericus (strain C3-41): miaB (B1HR59)
- Magnetococcus marinus (strain ATCC BAA-1437 / JCM 17883 / MC-1): miaB (A0L7K3)
- Malacoplasma penetrans (strain HF-2) (Mycoplasma penetrans): miaB (Q8EUX4)
- Mannheimia succiniciproducens (strain KCTC 0769BP / MBEL55E): miaB (Q65RW3)
- Maricaulis maris (strain MCS10) (Caulobacter maris): miaB (Q0AK79)
- Marinobacter nauticus (strain ATCC 700491 / DSM 11845 / VT8) (Marinobacter aquaeolei): miaB (A1U494)
- Marinomonas sp. (strain MWYL1): miaB (A6VZE1)
- Mesorhizobium japonicum (strain LMG 29417 / CECT 9101 / MAFF 303099) (Mesorhizobium loti (strain MAFF 303099)): miaB (Q98BK3)
- Methylacidiphilum infernorum (isolate V4) (Methylokorus infernorum (strain V4)): miaB (B3E0M0)
- Methylibium petroleiphilum (strain ATCC BAA-1232 / LMG 22953 / PM1): miaB (A2SD55)
- Methylobacillus flagellatus (strain ATCC 51484 / DSM 6875 / VKM B-1610 / KT): miaB (Q1H3L6)
- Methylobacterium radiotolerans (strain ATCC 27329 / DSM 1819 / JCM 2831 / NBRC 15690 / NCIMB 10815 / 0-1): miaB (B1LWE8)
- Methylobacterium sp. (strain 4-46): miaB (B0UNY0)
- Methylococcus capsulatus (strain ATCC 33009 / NCIMB 11132 / Bath): miaB (Q608N1)
- Methylorubrum extorquens (strain CM4 / NCIMB 13688) (Methylobacterium extorquens): miaB (B7KVE0)
- Methylorubrum extorquens (strain PA1) (Methylobacterium extorquens): miaB (A9VYZ9)
- Methylorubrum populi (strain ATCC BAA-705 / NCIMB 13946 / BJ001) (Methylobacterium populi): miaB (B1ZJR5)
- Microcystis aeruginosa (strain NIES-843 / IAM M-2473): miaB (B0JVM6)
- Moorella thermoacetica (strain ATCC 39073 / JCM 9320): miaB (Q2RJG3)
- Mus musculus (Mouse): Cdk5rap1 (Q8BTW8)
- Mycobacterium avium (strain 104): miaB (A0QIR4)
- Mycobacterium bovis (strain ATCC BAA-935 / AF2122/97): miaB (P67086)
- Mycobacterium bovis (strain BCG / Pasteur 1173P2): miaB (A1KM71)
- Mycobacterium leprae (strain TN): miaB (Q49842)
- Mycobacterium marinum (strain ATCC BAA-535 / M): miaB1 (B2HGN2), miaB2 (B2HL08)
- Mycobacterium sp. (strain JLS): miaB (A3PYF3)
- Mycobacterium sp. (strain KMS): miaB (A1UEZ3)
- Mycobacterium sp. (strain MCS): miaB (Q1BA19)
- Mycobacterium tuberculosis (strain ATCC 25177 / H37Ra): miaB (A5U685)
- Mycobacterium tuberculosis (strain ATCC 25618 / H37Rv): miaB (P9WK05)
- Mycobacterium tuberculosis (strain CDC 1551 / Oshkosh): miaB (P9WK04)
- Mycobacterium ulcerans (strain Agy99): miaB (A0PT87)
- Mycobacteroides abscessus (strain ATCC 19977 / DSM 44196 / CCUG 20993 / CIP 104536 / JCM 13569 / NCTC 13031 / TMC 1543 / L948) (Mycobacterium abscessus): miaB (B1MD05)
- Mycolicibacterium gilvum (strain PYR-GCK) (Mycobacterium gilvum (strain PYR-GCK)): miaB (A4TCM9)
- Mycolicibacterium paratuberculosis (strain ATCC BAA-968 / K-10) (Mycobacterium paratuberculosis): miaB (Q73W15)
- Mycolicibacterium smegmatis (strain ATCC 700084 / mc(2)155) (Mycobacterium smegmatis): miaB (A0QVX5)
- Mycolicibacterium vanbaalenii (strain DSM 7251 / JCM 13017 / BCRC 16820 / KCTC 9966 / NRRL B-24157 / PYR-1) (Mycobacterium vanbaalenii): miaB (A1T7U2)
- Myxococcus xanthus (strain DK1622): miaB (Q1D5V7)
- Natranaerobius thermophilus (strain ATCC BAA-1301 / DSM 18059 / JW/NM-WN-LF): miaB (B2A3X6)
- Neisseria gonorrhoeae (strain ATCC 700825 / FA 1090): miaB (Q5FAI1)
- Neisseria gonorrhoeae (strain NCCP11945): miaB (B4RNW8)
- Neisseria meningitidis serogroup A / serotype 4A (strain DSM 15465 / Z2491): miaB (A1IQ34)
- Neisseria meningitidis serogroup B (strain ATCC BAA-335 / MC58): miaB (Q9JXV8)
- Neisseria meningitidis serogroup C (strain 053442): miaB (A9M1G4)
- Neisseria meningitidis serogroup C / serotype 2a (strain ATCC 700532 / DSM 15464 / FAM18): miaB (A1KS33)
- Nitratidesulfovibrio vulgaris (strain ATCC 29579 / DSM 644 / CCUG 34227 / NCIMB 8303 / VKM B-1760 / Hildenborough) (Desulfovibrio vulgaris): miaB (Q72DE5)
- Nitratidesulfovibrio vulgaris (strain DP4) (Desulfovibrio vulgaris): miaB (A1VF04)
- Nitratiruptor sp. (strain SB155-2): miaB (A6Q531)
- Nitrobacter hamburgensis (strain DSM 10229 / NCIMB 13809 / X14): miaB (Q1QS74)
- Nitrobacter winogradskyi (strain ATCC 25391 / DSM 10237 / CIP 104748 / NCIMB 11846 / Nb-255): miaB (Q3SMT7)
- Nitrosococcus oceani (strain ATCC 19707 / BCRC 17464 / JCM 30415 / NCIMB 11848 / C-107): miaB (Q3JEH9)
- Nitrosomonas europaea (strain ATCC 19718 / CIP 103999 / KCTC 2705 / NBRC 14298): miaB (Q82SI7)
- Nitrosomonas eutropha (strain DSM 101675 / C91 / Nm57): miaB (Q0AF59)
- Nitrosospira multiformis (strain ATCC 25196 / NCIMB 11849 / C 71): miaB (Q2Y5J2)
- Nocardia farcinica (strain IFM 10152): miaB (Q5YT08)
- Nocardioides sp. (strain ATCC BAA-499 / JS614): miaB (A1SNG0)
- Nostoc punctiforme (strain ATCC 29133 / PCC 73102): miaB (B2IT24)
- Nostoc sp. (strain PCC 7120 / SAG 25.82 / UTEX 2576): miaB (Q8YXA3)
- Novosphingobium aromaticivorans (strain ATCC 700278 / DSM 12444 / CCUG 56034 / CIP 105152 / NBRC 16084 / F199): miaB (Q2G9P6)
- Oceanobacillus iheyensis (strain DSM 14371 / CIP 107618 / JCM 11309 / KCTC 3954 / HTE831): miaB (Q8EQR4)
- Oleidesulfovibrio alaskensis (strain ATCC BAA-1058 / DSM 17464 / G20) (Desulfovibrio alaskensis): miaB (Q30YS1)
- Opitutus terrae (strain DSM 11246 / JCM 15787 / PB90-1): miaB (B1ZVI7)
- Orientia tsutsugamushi (strain Boryong) (Rickettsia tsutsugamushi): miaB (A5CC78)
- Orientia tsutsugamushi (strain Ikeda) (Rickettsia tsutsugamushi): miaB (B3CV38)
- Paenarthrobacter aurescens (strain TC1): miaB (A1R550)
- Parabacteroides distasonis (strain ATCC 8503 / DSM 20701 / CIP 104284 / JCM 5825 / NCTC 11152): miaB (A6LEM6)
- Paraburkholderia phymatum (strain DSM 17167 / CIP 108236 / LMG 21445 / STM815) (Burkholderia phymatum): miaB (B2JD88)
- Paraburkholderia phytofirmans (strain DSM 17436 / LMG 22146 / PsJN) (Burkholderia phytofirmans): miaB (B2SYI5)
- Paraburkholderia xenovorans (strain LB400): miaB (Q13UD5)
- Paracidovorax citrulli (strain AAC00-1) (Acidovorax citrulli): miaB (A1TKI5)
- Paracoccus denitrificans (strain Pd 1222): miaB (A1B8C4)
- Parafrankia sp. (strain EAN1pec): miaB (A8L6J8)
- Paramagnetospirillum magneticum (strain ATCC 700264 / AMB-1) (Magnetospirillum magneticum): miaB (Q2VYQ8)
- Parasynechococcus marenigrum (strain WH8102): miaB (Q7U5R0)
- Parvibaculum lavamentivorans (strain DS-1 / DSM 13023 / NCIMB 13966): miaB (A7HZ82)
- Pasteurella multocida (strain Pm70): miaB (Q9L699)
- Pectobacterium atrosepticum (strain SCRI 1043 / ATCC BAA-672) (Erwinia carotovora subsp. atroseptica): miaB (Q6D7K6)
- Pelagibacter ubique (strain HTCC1062): miaB (Q4FNN5)
- Pelobacter propionicus (strain DSM 2379 / NBRC 103807 / OttBd1): miaB (A1APR6)
- Pelodictyon phaeoclathratiforme (strain DSM 5477 / BU-1): miaB (B4SCB6)
- Pelotomaculum thermopropionicum (strain DSM 13744 / JCM 10971 / SI): miaB (A5D2K1)
- Petrotoga mobilis (strain DSM 10674 / SJ95): miaB (A9BGV7)
- Phenylobacterium zucineum (strain HLK1): miaB (B4RC70)
- Phocaeicola vulgatus (strain ATCC 8482 / DSM 1447 / JCM 5826 / CCUG 4940 / NBRC 14291 / NCTC 11154) (Bacteroides vulgatus): miaB (A6KZJ2)
- Photobacterium profundum (strain SS9): miaB (Q6LNA5)
- Photorhabdus laumondii subsp. laumondii (strain DSM 15139 / CIP 105565 / TT01) (Photorhabdus luminescens subsp. laumondii): miaB (Q7MB63)
- Picosynechococcus sp. (strain ATCC 27264 / PCC 7002 / PR-6) (Agmenellum quadruplicatum): miaB (B1XQK7)
- Polaromonas naphthalenivorans (strain CJ2): miaB (A1VSP2)
- Polaromonas sp. (strain JS666 / ATCC BAA-500): miaB (Q12EH0)
- Polynucleobacter asymbioticus (strain DSM 18221 / CIP 109841 / QLW-P1DMWA-1) (Polynucleobacter necessarius subsp. asymbioticus): miaB (A4T007)
- Polynucleobacter necessarius subsp. necessarius (strain STIR1): miaB (B1XS06)
- Porphyromonas gingivalis (strain ATCC 33277 / DSM 20709 / CIP 103683 / JCM 12257 / NCTC 11834 / 2561): miaB (B2RKG6)
- Porphyromonas gingivalis (strain ATCC BAA-308 / W83): miaB (Q7MAW4)
- Prochlorococcus marinus (strain AS9601): miaB (A2BSM6)
- Prochlorococcus marinus (strain MIT 9211): miaB (A9BBS2)
- Prochlorococcus marinus (strain MIT 9215): miaB (A8G6B6)
- Prochlorococcus marinus (strain MIT 9301): miaB (A3PED9)
- Prochlorococcus marinus (strain MIT 9303): miaB (A2CB74)
- Prochlorococcus marinus (strain MIT 9312): miaB (Q319I4)
- Prochlorococcus marinus (strain MIT 9313): miaB (Q7V8L8)
- Prochlorococcus marinus (strain MIT 9515): miaB (A2BY12)
- Prochlorococcus marinus (strain NATL1A): miaB (A2C471)
- Prochlorococcus marinus (strain NATL2A): miaB (Q46JG6)
- Prochlorococcus marinus (strain SARG / CCMP1375 / SS120): miaB (Q7VAS5)
- Prochlorococcus marinus subsp. pastoris (strain CCMP1986 / NIES-2087 / MED4): miaB (Q7V0F7)
- Prosthecochloris aestuarii (strain DSM 271 / SK 413): miaB (B4S564)
- Proteus mirabilis (strain HI4320): miaB (B4EV28)
- Protochlamydia amoebophila (strain UWE25): miaB (Q6MAB7)
- Pseudoalteromonas atlantica (strain T6c / ATCC BAA-1087): miaB (Q15TR4)
- Pseudoalteromonas translucida (strain TAC 125): miaB (Q3IK75)
- Pseudomonas aeruginosa (strain ATCC 15692 / DSM 22644 / CIP 104116 / JCM 14847 / LMG 12228 / 1C / PRS 101 / PAO1): miaB (Q51470)
- Pseudomonas aeruginosa (strain UCBPP-PA14): miaB (Q02SE8)
- Pseudomonas fluorescens (strain ATCC BAA-477 / NRRL B-23932 / Pf-5): miaB (Q4K5I3)
- Pseudomonas fluorescens (strain Pf0-1): miaB (Q3K6B7)
- Pseudomonas paraeruginosa (strain DSM 24068 / PA7) (Pseudomonas aeruginosa (strain PA7)): miaB (A6V0C9)
- Pseudomonas savastanoi pv. phaseolicola (strain 1448A / Race 6) (Pseudomonas syringae pv. phaseolicola (strain 1448A / Race 6)): miaB (Q48DN8)
- Pseudomonas syringae pv. syringae (strain B728a): miaB (Q4ZN97)
- Pseudomonas syringae pv. tomato (strain ATCC BAA-871 / DC3000): miaB (Q87VY1)
- Pseudothermotoga lettingae (strain ATCC BAA-301 / DSM 14385 / NBRC 107922 / TMO) (Thermotoga lettingae): miaB (A8F716)
- Psychrobacter arcticus (strain DSM 17307 / VKM B-2377 / 273-4): miaB (Q4FQU4)
- Psychrobacter cryohalolentis (strain ATCC BAA-1226 / DSM 17306 / VKM B-2378 / K5): miaB (Q1Q929)
- Psychrobacter sp. (strain PRwf-1): miaB (A5WGM4)
- Psychromonas ingrahamii (strain DSM 17664 / CCUG 51855 / 37): miaB (A1SSC4)
- Ralstonia nicotianae (strain ATCC BAA-1114 / GMI1000) (Ralstonia solanacearum): miaB (Q8Y206)
- Ralstonia pickettii (strain 12J): miaB (B2UFP3)
- Rattus norvegicus (Rat): Cdk5rap1 (Q9JLH6)
- Renibacterium salmoninarum (strain ATCC 33209 / DSM 20767 / JCM 11484 / NBRC 15589 / NCIMB 2235): miaB (A9WQ47)
- Rhizobium etli (strain ATCC 51251 / DSM 11541 / JCM 21823 / NBRC 15573 / CFN 42): miaB (Q2KD88)
- Rhizobium etli (strain CIAT 652): miaB (B3PZB6)
- Rhizobium johnstonii (strain DSM 114642 / LMG 32736 / 3841) (Rhizobium leguminosarum bv. viciae): miaB (Q1MMB6)
- Rhizobium leguminosarum bv. trifolii (strain WSM2304): miaB (B5ZMY1)
- Rhizobium meliloti (strain 1021) (Ensifer meliloti) (Sinorhizobium meliloti): miaB (Q92SI7)
- Rhizorhabdus wittichii (strain DSM 6014 / CCUG 31198 / JCM 15750 / NBRC 105917 / EY 4224 / RW1) (Sphingomonas wittichii): miaB (A5V8Y0)
- Rhodococcus jostii (strain RHA1): miaB (Q0S1P3)
- Rhodopirellula baltica (strain DSM 10527 / NCIMB 13988 / SH1): miaB (Q7ULM9)
- Rhodopseudomonas palustris (strain ATCC BAA-98 / CGA009): miaB (Q6NCM4)
- Rhodopseudomonas palustris (strain BisA53): miaB (Q07V68)
- Rhodopseudomonas palustris (strain BisB18): miaB (Q21C43)
- Rhodopseudomonas palustris (strain BisB5): miaB (Q13EK7)
- Rhodopseudomonas palustris (strain HaA2): miaB (Q2J2K9)
- Rhodopseudomonas palustris (strain TIE-1): miaB (B3QAC6)
- Rhodospirillum centenum (strain ATCC 51521 / SW): miaB (B6IVM2)
- Rhodospirillum rubrum (strain ATCC 11170 / ATH 1.1.1 / DSM 467 / LMG 4362 / NCIMB 8255 / S1): miaB (Q2RMT1)
- Rickettsia akari (strain Hartford): miaB (A8GQ03)
- Rickettsia bellii (strain OSU 85-389): miaB (A8GY24)
- Rickettsia bellii (strain RML369-C): miaB (Q1RKC2)
- Rickettsia canadensis (strain McKiel): miaB (A8F011)
- Rickettsia conorii (strain ATCC VR-613 / Malish 7): miaB (Q92G77)
- Rickettsia felis (strain ATCC VR-1525 / URRWXCal2) (Rickettsia azadi): miaB (Q4UK06)
- Rickettsia massiliae (strain Mtu5): miaB (A8F2U6)
- Rickettsia prowazekii (strain Madrid E): miaB (Q9ZCE8)
- Rickettsia rickettsii (strain Iowa): miaB (B0BVC7)
- Rickettsia rickettsii (strain Sheila Smith): miaB (A8GTT8)
- Rickettsia typhi (strain ATCC VR-144 / Wilmington): miaB (Q68VU1)
- Rippkaea orientalis (strain PCC 8801 / RF-1) (Cyanothece sp. (strain PCC 8801)): miaB (B7JZ48)
- Roseiflexus sp. (strain RS-1): miaB (A5UUG7)
- Roseobacter denitrificans (strain ATCC 33942 / OCh 114) (Erythrobacter sp. (strain OCh 114)) (Roseobacter denitrificans): miaB (Q161G5)
- Ruegeria pomeroyi (strain ATCC 700808 / DSM 15171 / DSS-3) (Silicibacter pomeroyi): miaB (Q5LLM0)
- Ruegeria sp. (strain TM1040) (Silicibacter sp.): miaB (Q1GK98)
- Ruthia magnifica subsp. Calyptogena magnifica: miaB (A1AX14)
- Saccharophagus degradans (strain 2-40 / ATCC 43961 / DSM 17024): miaB (Q21FH4)
- Saccharopolyspora erythraea (strain ATCC 11635 / DSM 40517 / JCM 4748 / NBRC 13426 / NCIMB 8594 / NRRL 2338): miaB (A4FAJ1)
- Salinibacter ruber (strain DSM 13855 / M31): miaB (Q2RZF8)
- Salinispora arenicola (strain CNS-205): miaB (A8M7W6)
- Salinispora tropica (strain ATCC BAA-916 / DSM 44818 / JCM 13857 / NBRC 105044 / CNB-440): miaB (A4X4V8)
- Salmonella agona (strain SL483): miaB (B5EZB2)
- Salmonella arizonae (strain ATCC BAA-731 / CDC346-86 / RSK2980): miaB (A9MKB7)
- Salmonella choleraesuis (strain SC-B67): miaB (Q57RQ7)
- Salmonella dublin (strain CT_02021853): miaB (B5FNB2)
- Salmonella enteritidis PT4 (strain P125109): miaB (B5QWC1)
- Salmonella gallinarum (strain 287/91 / NCTC 13346): miaB (B5R817)
- Salmonella heidelberg (strain SL476): miaB (B4TB74)
- Salmonella newport (strain SL254): miaB (B4SYN0)
- Salmonella paratyphi A (strain AKU_12601): miaB (B5BCD1)
- Salmonella paratyphi A (strain ATCC 9150 / SARB42): miaB (Q5PLT0)
- Salmonella paratyphi B (strain ATCC BAA-1250 / SPB7): miaB (A9MUH8)
- Salmonella schwarzengrund (strain CVM19633): miaB (B4TPZ0)
- Salmonella typhi: miaB (Q8Z8G5)
- Salmonella typhimurium (strain LT2 / SGSC1412 / ATCC 700720): miaB (Q9RCI2)
- Serratia proteamaculans (strain 568): miaB (A8GB34)
- Shewanella amazonensis (strain ATCC BAA-1098 / SB2B): miaB (A1S8S1)
- Shewanella baltica (strain OS155 / ATCC BAA-1091): miaB (A3D7M8)
- Shewanella baltica (strain OS185): miaB (A6WRJ1)
- Shewanella baltica (strain OS195): miaB (A9KZZ3)
- Shewanella denitrificans (strain OS217 / ATCC BAA-1090 / DSM 15013): miaB (Q12R22)
- Shewanella frigidimarina (strain NCIMB 400): miaB (Q087J4)
- Shewanella halifaxensis (strain HAW-EB4): miaB (B0TR38)
- Shewanella loihica (strain ATCC BAA-1088 / PV-4): miaB (A3QH41)
- Shewanella oneidensis (strain ATCC 700550 / JCM 31522 / CIP 106686 / LMG 19005 / NCIMB 14063 / MR-1): miaB (Q8CX45)
- Shewanella pealeana (strain ATCC 700345 / ANG-SQ1): miaB (A8H7B6)
- Shewanella putrefaciens (strain CN-32 / ATCC BAA-453): miaB (A4Y9E1)
- Shewanella sediminis (strain HAW-EB3): miaB (A8FZ02)
- Shewanella sp. (strain ANA-3): miaB (A0KTX4)
- Shewanella sp. (strain MR-4): miaB (Q0HLI3)
- Shewanella sp. (strain MR-7): miaB (Q0HXT7)
- Shewanella sp. (strain W3-18-1): miaB (A1RGV4)
- Shewanella woodyi (strain ATCC 51908 / MS32): miaB (B1KDV4)
- Shigella boydii serotype 18 (strain CDC 3083-94 / BS512): miaB (B2TU59)
- Shigella boydii serotype 4 (strain Sb227): miaB (Q324N4)
- Shigella dysenteriae serotype 1 (strain Sd197): miaB (Q32IR1)
- Shigella flexneri: miaB (Q83LY3)
- Shigella flexneri serotype 5b (strain 8401): miaB (Q0T6S0)
- Shigella sonnei (strain Ss046): miaB (Q3Z4D1)
- Shouchella clausii (strain KSM-K16) (Alkalihalobacillus clausii): miaB (Q5WFY0)
- Sinorhizobium medicae (strain WSM419) (Ensifer medicae): miaB (A6U5H0)
- Sodalis glossinidius (strain morsitans): miaB (Q2NUT9)
- Solibacter usitatus (strain Ellin6076): miaB (Q01RU5)
- Sorangium cellulosum (strain So ce56) (Polyangium cellulosum (strain So ce56)): miaB (A9FST8)
- Sphingopyxis alaskensis (strain DSM 13593 / LMG 18877 / RB2256) (Sphingomonas alaskensis): miaB (Q1GRE9)
- Staphylococcus aureus (strain COL): miaB (Q5HGD9)
- Staphylococcus aureus (strain JH1): miaB (A6U1B1)
- Staphylococcus aureus (strain JH9): miaB (A5ISH6)
- Staphylococcus aureus (strain MRSA252): miaB (Q6GHE3)
- Staphylococcus aureus (strain MSSA476): miaB (Q6G9S1)
- Staphylococcus aureus (strain MW2): miaB (Q7A110)
- Staphylococcus aureus (strain Mu3 / ATCC 700698): miaB (A7X1T3)
- Staphylococcus aureus (strain Mu50 / ATCC 700699): miaB (Q99UI1)
- Staphylococcus aureus (strain N315): miaB (Q7A5W3)
- Staphylococcus aureus (strain NCTC 8325 / PS 47): miaB (Q2FZ02)
- Staphylococcus aureus (strain Newman): miaB (A6QGJ1)
- Staphylococcus aureus (strain USA300 / TCH1516): miaB (A8Z1W3)
- Staphylococcus aureus (strain USA300): miaB (Q2FHE6)
- Staphylococcus aureus (strain bovine RF122 / ET3-1): miaB (Q2YXS2)
- Staphylococcus epidermidis (strain ATCC 12228 / FDA PCI 1200): miaB (Q8CSS3)
- Staphylococcus epidermidis (strain ATCC 35984 / DSM 28319 / BCRC 17069 / CCUG 31568 / BM 3577 / RP62A): miaB (Q5HPP8)
- Staphylococcus haemolyticus (strain JCSC1435): miaB (Q4L5Z6)
- Staphylococcus saprophyticus subsp. saprophyticus (strain ATCC 15305 / DSM 20229 / NCIMB 8711 / NCTC 7292 / S-41): miaB (Q49X85)
- Stenotrophomonas maltophilia (strain K279a): miaB (B2FJ92)
- Stenotrophomonas maltophilia (strain R551-3): miaB (B4SQK7)
- Streptomyces avermitilis (strain ATCC 31267 / DSM 46492 / JCM 5070 / NBRC 14893 / NCIMB 12804 / NRRL 8165 / MA-4680): miaB (Q82KC4)
- Streptomyces coelicolor (strain ATCC BAA-471 / A3(2) / M145): miaB (O69963)
- Streptomyces griseus subsp. griseus (strain JCM 4626 / CBS 651.72 / NBRC 13350 / KCC S-0626 / ISP 5235): miaB (B1VXU5)
- Streptomyces viridosporus (strain ATCC 14672 / DSM 40746 / JCM 4963 / KCTC 9882 / NRRL B-12104 / FH 1290) (Streptomyces ghanaensis): miaB (D5ZT17)
- Stutzerimonas stutzeri (strain A1501) (Pseudomonas stutzeri): miaB (A4VQY3)
- Sulfurihydrogenibium sp. (strain YO3AOP1): miaB (B2V930)
- Sulfurimonas denitrificans (strain ATCC 33889 / DSM 1251) (Thiomicrospira denitrificans (strain ATCC 33889 / DSM 1251)): miaB (Q30PR1)
- Sulfurovum sp. (strain NBC37-1): miaB (A6QCD0)
- Symbiobacterium thermophilum (strain DSM 24528 / JCM 14929 / IAM 14863 / T): miaB (Q67NJ9)
- Synechococcus elongatus (strain ATCC 33912 / PCC 7942 / FACHB-805) (Anacystis nidulans R2): miaB (Q31KL5)
- Synechococcus sp. (strain ATCC 27144 / PCC 6301 / SAUG 1402/1) (Anacystis nidulans): miaB (Q5N199)
- Synechococcus sp. (strain CC9311): miaB (Q0IC70)
- Synechococcus sp. (strain CC9605): miaB (Q3ALB4)
- Synechococcus sp. (strain CC9902): miaB (Q3AV90)
- Synechococcus sp. (strain JA-2-3B'a(2-13)) (Cyanobacteria bacterium Yellowstone B-Prime): miaB (Q2JKY0)
- Synechococcus sp. (strain JA-3-3Ab) (Cyanobacteria bacterium Yellowstone A-Prime): miaB (Q2JQX6)
- Synechococcus sp. (strain RCC307): miaB (A5GRJ8)
- Synechococcus sp. (strain WH7803): miaB (A5GML6)
- Synechocystis sp. (strain ATCC 27184 / PCC 6803 / Kazusa): miaB (P73127)
- Syntrophobacter fumaroxidans (strain DSM 10017 / MPOB): miaB (A0LFB7)
- Syntrophomonas wolfei subsp. wolfei (strain DSM 2245B / Goettingen): miaB (Q0AYB7)
- Syntrophotalea carbinolica (strain DSM 2380 / NBRC 103641 / GraBd1) (Pelobacter carbinolicus): miaB (Q3A594)
- Syntrophus aciditrophicus (strain SB): miaB (Q2LT94)
- Thermoanaerobacter pseudethanolicus (strain ATCC 33223 / 39E) (Clostridium thermohydrosulfuricum): miaB (B0K9L4)
- Thermoanaerobacter sp. (strain X514): miaB (B0K1A1)
- Thermobifida fusca (strain YX): miaB (Q47RR8)
- Thermodesulfovibrio yellowstonii (strain ATCC 51303 / DSM 11347 / YP87): miaB (B5YKW2)
- Thermosipho africanus (strain TCF52B): miaB (B7IFC4)
- Thermosipho melanesiensis (strain DSM 12029 / CIP 104789 / BI429): miaB (A6LJ47)
- Thermosynechococcus vestitus (strain NIES-2133 / IAM M-273 / BP-1): miaB (Q8DJB2)
- Thermotoga maritima (strain ATCC 43589 / DSM 3109 / JCM 10099 / NBRC 100826 / MSB8): miaB (Q9WZC1)
- Thermotoga petrophila (strain ATCC BAA-488 / DSM 13995 / JCM 10881 / RKU-1): miaB (A5IJD4)
- Thermotoga sp. (strain RQ2): miaB (B1L8F3)
- Thermus thermophilus (strain ATCC 27634 / DSM 579 / HB8): miaB (Q5SME9)
- Thermus thermophilus (strain ATCC BAA-163 / DSM 7039 / HB27): miaB (Q72J39)
- Thiobacillus denitrificans (strain ATCC 25259 / T1): miaB (Q3SFF1)
- Treponema denticola (strain ATCC 35405 / DSM 14222 / CIP 103919 / JCM 8153 / KCTC 15104): miaB (Q73MD3)
- Treponema pallidum (strain DSM 117211 / Nichols): miaB (O83735)
- Treponema pallidum subsp. pallidum (strain SS14): miaB (B2S3Z3)
- Trichlorobacter lovleyi (strain ATCC BAA-1151 / DSM 17278 / SZ) (Geobacter lovleyi): miaB (B3E424)
- Trichodesmium erythraeum (strain IMS101): miaB (Q119H9)
- Trichormus variabilis (strain ATCC 29413 / PCC 7937) (Anabaena variabilis): miaB (Q3M8N9)
- Tropheryma whipplei (strain TW08/27) (Whipple's bacillus): miaB (Q83HG3)
- Tropheryma whipplei (strain Twist) (Whipple's bacillus): miaB (Q83FT9)
- Verminephrobacter eiseniae (strain EF01-2): miaB (A1WIL9)
- Vesicomyosocius okutanii subsp. Calyptogena okutanii (strain HA): miaB (A5CW77)
- Vibrio campbellii (strain ATCC BAA-1116): miaB (A7N1G9)
- Vibrio cholerae serotype O1 (strain ATCC 39315 / El Tor Inaba N16961): miaB (Q9KTE0)
- Vibrio cholerae serotype O1 (strain ATCC 39541 / Classical Ogawa 395 / O395): miaB (A5F2X6)
- Vibrio parahaemolyticus serotype O3:K6 (strain RIMD 2210633): miaB (Q87RP4)
- Vibrio vulnificus (strain CMCP6): miaB (Q8DFE8)
- Vibrio vulnificus (strain YJ016): miaB (Q7MN00)
- Wolbachia pipientis subsp. Culex pipiens (strain wPip): miaB (B3CLG9)
- Wolbachia pipientis wMel: miaB (Q73HW8)
- Wolbachia sp. subsp. Brugia malayi (strain TRS): miaB (Q5GSS2)
- Wolinella succinogenes (strain ATCC 29543 / DSM 1740 / CCUG 13145 / JCM 31913 / LMG 7466 / NCTC 11488 / FDC 602W) (Vibrio succinogenes): miaB (Q7MR25)
- Xanthobacter versatilis: miaB (A7IGB2)
- Xanthomonas campestris pv. campestris (strain 8004): miaB (Q4UVS2)
- Xanthomonas campestris pv. campestris (strain ATCC 33913 / DSM 3586 / NCPPB 528 / LMG 568 / P 25): miaB (Q8P8B5)
- Xanthomonas campestris pv. campestris (strain B100): miaB (B0RRW2)
- Xanthomonas citri pv. citri (strain 306): miaB (Q8PJR9)
- Xanthomonas euvesicatoria pv. vesicatoria (strain 85-10) (Xanthomonas campestris pv. vesicatoria): miaB (Q3BS94)
- Xanthomonas oryzae pv. oryzae (strain KACC10331 / KXO85): miaB (Q5GZ51)
- Xanthomonas oryzae pv. oryzae (strain MAFF 311018): miaB (Q2P266)
- Xanthomonas oryzae pv. oryzae (strain PXO99A): miaB (B2SW86)
- Xylella fastidiosa (strain 9a5c): miaB (Q9PEX2)
- Xylella fastidiosa (strain M12): miaB (B0U4P1)
- Xylella fastidiosa (strain M23): miaB (B2I8U1)
- Xylella fastidiosa (strain Temecula1 / ATCC 700964): miaB (Q87AP4)
- Yersinia enterocolitica serotype O:8 / biotype 1B (strain NCTC 13174 / 8081): miaB (A1JQA3)
- Yersinia pestis: miaB (Q0WDR2)
- Yersinia pestis (strain Pestoides F): miaB (A4TNY6)
- Yersinia pestis bv. Antiqua (strain Angola): miaB (A9R6X8)
- Yersinia pestis bv. Antiqua (strain Antiqua): miaB (Q1C531)
- Yersinia pestis bv. Antiqua (strain Nepal516): miaB (Q1CKP3)
- Yersinia pseudotuberculosis serotype I (strain IP32953): miaB (Q66DD3)
- Yersinia pseudotuberculosis serotype IB (strain PB1/+): miaB (B2K896)
- Yersinia pseudotuberculosis serotype O:1b (strain IP 31758): miaB (A7FKU9)
- Yersinia pseudotuberculosis serotype O:3 (strain YPIII): miaB (B1JG95)
- Zymomonas mobilis subsp. mobilis (strain ATCC 31821 / ZM4 / CP4): miaB (Q5NRF3)
